Rescue of an ilvA auxotrophic mutant by SAMases ()
Structure and mechanism of a phage-encoded SAM lyase revises catalytic function of enzyme family. Xiaohu Guo, et al. eLife. 2021;10:e61818. PMC7877911, F1

Expression of enzymes in the methionine synthesis pathway is repressed by MetJ in complex with S-adenosyl methionine (SAM). SAM degradation leads to increased expression of the enzymes in the metJ regulon. At high expression level, the promiscuous function of MetB, production of alpha-ketobutyrate from O-succinyl homoserine (green arrow), provides rescue of isoleucine biosynthesis.
